Reaction: Man(2NAc3N)(3,-CH3C=NH)A-(beta1,4)-Man(2NAc3NAc)A-(beta1,3)-Fuc2NAc-PP-Undecaprenyl + Pseudomonas aeruginosa LPS core+KDO2-lipidA = di-trans,octa-cis-undecaprenyl diphosphate + Pseudomonas aeruginosa B-band lipopolysaccharide
Not balanced or not checked.
Compounds:
- Man(2NAc3N)(3,-CH3C=NH)A-(beta1,4)-Man(2NAc3NAc)A-(beta1,3)-Fuc2NAc-PP-Undecaprenyl (MNXM12190; seedM:cpd17100)
- Pseudomonas aeruginosa LPS core+KDO2-lipidA (MNXM9064; seedM:cpd17065)
- di-trans,octa-cis-undecaprenyl diphosphate (MNXM1364683; chebi:58405), C55H89O7P2, charge -3, SMILES CC(C)=CCC/C(C)=C/CC/C(C)=C/CC/C(C)=C\CC/C(C)=C\CC/C(C)=C\CC/C(C)=C\CC/C(C)=C\CC/C(C)=C\CC/C(C)=C\CC/C(C)=C\COP(=O)([O-])OP(=O)([O-])[O-]
- Pseudomonas aeruginosa B-band lipopolysaccharide (MNXM21384; seedM:cpd17057)

The same reaction in each source database:
- ModelSEED: H+ + Pseudomonas aeruginosa LPS core+KDO2-lipidA + Man(2NAc3N)(3,-CH3C=NH)A-(beta1,4)-Man(2NAc3NAc)A-(beta1,3)-Fuc2NAc-PP-Undecaprenyl = Bactoprenyl diphosphate + Pseudomonas aeruginosa B-band lipopolysaccharide

Names: Pseudomonas aeruginosa LPS B band synthesis; PA_LPS_Bs

Source identifiers: ModelSEED rxn13877
MetaNetX MNXR137790
